Organism: Clostridium perfringens ATCC 13124
Source: RegPrecise 3
Regulator type: RNA regulatory element
Size: 10 genes in 4 operons
Method: comparative genomics reconstruction; positions are relative to the first gene's start codon

Regulated operons:
Operon pyrB-pyrC-pyrF-pyrK-pyrD-pyrE
  Element: AATAACCTTTAAATT... at -180 (score 46.9)
  pyrB (CPF_1387): Aspartate carbamoyltransferase (EC 2.1.3.2)
  pyrC (CPF_1385): Dihydroorotase (EC 3.5.2.3)
  pyrF (CPF_1384): Orotidine 5'-phosphate decarboxylase (EC 4.1.1.23)
  pyrK (CPF_1383): Dihydroorotate dehydrogenase electron transfer subunit (EC 1.3.3.1)
  pyrD (CPF_1382): Dihydroorotate dehydrogenase, catalytic subunit (EC 1.3.3.1)
  pyrE (CPF_1381): Orotate phosphoribosyltransferase (EC 2.4.2.10)
Operon pyrP
  Element: AAACTTTTAATTTAG... at -47 (score 26.1)
  pyrP (CPF_1756): Uracil permease
Operon pyrP
  Element: ACTATTCTTTAAAGA... at -207 (score 30.6); TTTACCTTTTTAAAT... at -84 (score 38.1)
  pyrP (CPF_1422): Uracil permease
Operon carA-carB
  Element: AATACACTTTAAATT... at -283 (score 29.2)
  carA (CPF_2898): Carbamoyl-phosphate synthase small chain (EC 6.3.5.5)
  carB (CPF_2897): Carbamoyl-phosphate synthase large chain (EC 6.3.5.5)

Regulon: PyrR regulon
Biological process: Pyrimidine metabolism
Effector: PyrR
Regulator family: RF00515
Regulog: PyrR - Clostridiaceae
